MNXR161679: Phospholipid: diacylglycerol acyltransferase (14:0/20:5(5Z,8Z,11Z,14Z,17Z)/18:2(9Z,12Z))

Reaction: 1,2-Diacyl-sn-glycerol(14:0/20:5(5Z,8Z,11Z,14Z,17Z)) + Phosphatidylcholine(18:0/18:2(9Z,12Z)) = 1-18:0-2-lysophosphatidylcholine + Triacylglycerol (14:0/20:5(5Z,8Z,11Z,14Z,17Z)/18:2(9Z,12Z))
Not balanced or not checked.

The same reaction in each source database:
- BiGG PLDAGAT_MYRS_EPA_LNA_PC_4_c (Phospholipid: diacylglycerol acyltransferase (14:0/20:5(5Z,8Z,11Z,14Z,17Z)/18:2(9Z,12Z))): 1-18:0-2-lysophosphatidylcholine + Triacylglycerol (14:0/20:5(5Z,8Z,11Z,14Z,17Z)/18:2(9Z,12Z)) = 1,2-Diacyl-sn-glycerol(14:0/20:5(5Z,8Z,11Z,14Z,17Z)) + Phosphatidylcholine(18:0/18:2(9Z,12Z))
